hypothetical protein (PA2660)

Organism: Pseudomonas aeruginosa PAO1
Location: Cytoplasmic
General function: metabolic process

Gene Ontology
Process: metabolic process